MNXR110672: neoxanthin isomerase

Reaction: all-trans-neoxanthin = 9'-cis-neoxanthin
Mass and charge balanced.
EC numbers: 5.2.1; 5.2.1.-

The same reaction in each source database:
- KEGG R06949: Neoxanthin <=> 9'-cis-Neoxanthin
- MetaCyc RXN-8074 (neoxanthin isomerase): trans-neoxanthin => 9'-cis-neoxanthin
- ModelSEED rxn04758 (R06949): Neoxanthin = 9'-cis-Neoxanthin
- ModelSEED rxn24593 (neoxanthin isomerase; RXN-8074.c): trans-neoxanthin = 9'-cis-Neoxanthin
- ModelSEED rxn32310 (RXN-8074; neoxanthin isomerase; rxn1308_p): trans-neoxanthin = 9'-cis-Neoxanthin
